Pathway: urea degradation
Organism: Brucella suis biovar 1 (strain 1330)

Class: Nitrogen metabolism

Sub-pathway: CO(2) and NH(3) from urea (urease route)
Step 1 of 1: Urease subunit gamma 1, gene ureA1 (BR0268), UniProt Q8G2Q0, EC 3.5.1.5
  urea + 2 H2O + H(+) = hydrogencarbonate + 2 NH4(+) [RHEA:20557]
  Location: Cytoplasm
  Function: Disrupting the ure1 operon causes loss of urease activity, decreased resistance to low pH killing in vitro and decreased pathogen survival when inoculated in BALB/c mice by gavage.
  Evidence for the pathway: by sequence model
Step 1 of 1: Urease subunit gamma 2, gene ureA2 (BR1356), UniProt Q8FZW4, EC 3.5.1.5
  urea + 2 H2O + H(+) = hydrogencarbonate + 2 NH4(+) [RHEA:20557]
  Location: Cytoplasm
  Function: Disrupting the ure2 operon has no effect on urease activity, or pathogen survival in BALB/c mice when inoculated by gavage, but confers slightly enhanced resistance to low pH killing in vitro.
  Evidence for the pathway: by sequence model
Step 1 of 1: Urease subunit beta 1, gene ureB1 (BR0269), UniProt Q8G2P9, EC 3.5.1.5
  urea + 2 H2O + H(+) = hydrogencarbonate + 2 NH4(+) [RHEA:20557]
  Location: Cytoplasm
  Function: Disrupting the ure1 operon causes loss of urease activity, decreased resistance to low pH killing in vitro and decreased pathogen survival when inoculated in BALB/c mice by gavage.
  Evidence for the pathway: by sequence model
Step 1 of 1: Urease subunit beta 2, gene ureB2 (BR1357), UniProt Q8FZW3, EC 3.5.1.5
  urea + 2 H2O + H(+) = hydrogencarbonate + 2 NH4(+) [RHEA:20557]
  Location: Cytoplasm
  Evidence for the pathway: by sequence model
Step 1 of 1: Urease subunit alpha 1, gene ureC1 (BR0270), UniProt Q8G2P8, EC 3.5.1.5
  urea + 2 H2O + H(+) = hydrogencarbonate + 2 NH4(+) [RHEA:20557]
  Cofactors: Ni cation
  Location: Cytoplasm
  Function: Disrupting the ure1 operon causes loss of urease activity, decreased resistance to low pH killing in vitro and decreased pathogen survival when inoculated in BALB/c mice by gavage.
  Evidence for the pathway: by sequence model
Step 1 of 1: Urease subunit alpha 2, gene ureC2 (BR1358), UniProt Q8FZW2, EC 3.5.1.5
  urea + 2 H2O + H(+) = hydrogencarbonate + 2 NH4(+) [RHEA:20557]
  Cofactors: Ni cation
  Location: Cytoplasm
  Evidence for the pathway: by sequence model
